L-arginine biosynthesis in Bacteroides fragilis (strain YCH46)

Class: Amino-acid biosynthesis

Regulator: Arginine repressor, gene argR (BF0535), UniProt Q64YZ2
  Location: Cytoplasm
  Function: Regulates arginine biosynthesis genes.

Sub-pathway: L-arginine from L-ornithine and carbamoyl phosphate
Step 3 of 3: Argininosuccinate lyase, gene argH (BF0512), UniProt Q64Z15, EC 4.3.2.1
  2-(N(omega)-L-arginino)succinate = fumarate + L-arginine [RHEA:24020]
  Location: Cytoplasm
  Evidence for the pathway: by sequence model

Sub-pathway: N(2)-acetyl-L-ornithine from L-glutamate
Step 2 of 4: Acetylglutamate kinase, gene argB (BF0240), UniProt Q64ZT7, EC 2.7.2.8
  N-acetyl-L-glutamate + ATP = N-acetyl-L-glutamyl 5-phosphate + ADP [RHEA:14629]
  Location: Cytoplasm
  Evidence for the pathway: by sequence model
Step 3 of 4: N-acetyl-gamma-glutamyl-phosphate reductase, gene argC (BF0532), UniProt Q64YZ5, EC 1.2.1.38
  N-acetyl-L-glutamate 5-semialdehyde + phosphate + NADP(+) = N-acetyl-L-glutamyl 5-phosphate + NADPH + H(+) [RHEA:21588]
  Location: Cytoplasm
  Function: Catalyzes the NADPH-dependent reduction of N-acetyl-5-glutamyl phosphate to yield N-acetyl-L-glutamate 5-semialdehyde.
  Evidence for the pathway: by sequence model
